Pathway figure: Protein and Amino Acid Restriction, Aging and Disease: from yeast to humans
Paper: Protein and Amino Acid Restriction, Aging and Disease: from yeast to humans. Hamed Mirzaei, et al. Trends Endocrinol Metab. ;25(11):558-566. PMC4254277, Figure 1
Possible Drosophila melanogaster genes, matched automatically to the figure's text: InR, chico, pkh, tor, mTor, S6k, Akt, foxo

Caption: Left: Yeast nutrient signaling pathway is directly affected by the availability of certain amino acids. In addition, production of acetyl-CoA can be modulated by branched chain amino acid Leu, together these pathways make up the pro-aging and growth pathways affecting longevity. Right: An oversimplified representation of the same evolutionary conserved pathway in flies that are affected by restriction of proteins and essential amino acids, in particular, Met. These restrictions result in reduced signaling activity of the TOR network and decreased activation of the IIS pathway.
